Automatic matches of the figure's words to Homo sapiens gene names (unchecked): ATG7, ATG12, ATG10, MTOR, ATG5, ATG14, ULK1, ATG101, ATG13, TLR4, FAS, BCL2, FADD, RIPK3, MLKL, BAX

Caption: Autophagy signaling pathway. Autophagy is induced by an energetic stress, leading to AMPK activation; or by growth factors starvation, leading to the inhibition of the class I phosphatidylinositol 3-kinase (PI3K)/Akt/mammalian target of rapamycin (mTOR) pathway. Two complexes can be involved in autophagy induction: ULK1 complex composed of autophagy-regulated 101 (Agt1), Atg101, FIP200, and ULK1 and class III PI3K complex form by Beclin-1, vacuolar protein sorting 34 (VPS34) and vacuolar protein sorting 15 (VPS15). (A) Schematic illustration of autophagy initiation and autophagosome formation. Different Atg proteins including Atg5-Atg12-Atg16L and the microtubule-associated protein LC3-II are involved in double membrane elongation and in autophagosome-lysosome fusion. P62 binds to ubiquitinated proteins targeting them for degradation in the autolysosomes. Rapamycin can activate autophagy by inhibiting mTOR Complex 1. Both 3-MA (3-methyladenine), chloroquine and Bafilomycin are autophagy inhibitors by, respectively, inhibiting Class III PI3K complex and autophagosome/lysosome fusion. (B) Schematic illustration of cross talk and interaction among autophagy, apoptosis and necroptosis during brain ischemia. The dissociation of Beclin1 and Bcl-2 is also responsible of autophagy increase. The receptor interacting protein (RIP) Kinase 1 activation by death receptors, such as Fas, TLR4 and TNFR1, is responsible of Jun N-terminal kinase 1 (JNK1) pathway activation, ROS (reactive oxygen species) release and necroptosis. RIP1 interacts with FADD (Fas-Associated protein with Death Domain) and TRADD (Tumor necrosis factor receptor type 1-associated DEATH domain protein) to induce extrinsic apoptosis. RIP1 is also involved in intrinsic (mitochondrial) apoptosis through cytochrome C release which activates caspase-9 and capase-3.
Paper: Proteostasis During Cerebral Ischemia. Audrey M. Thiebaut, et al. Front Neurosci. 2019;13:637. PMC6594416, F2
Pathway figure: Autophagy signaling pathway
